Caption: Pattern diagram of the lactose metabolic pathway in the (A) leaves and (B) roots. The red squares indicate upregulated genes, the green squares indicate downregulated genes, and the blue squares indicate both upregulated and downregulated genes. The pathway was designed based on KEGG pathways (http://www.kegg.jp/kegg/pathway.html).
Paper: Transcriptomic profiling suggests candidate molecular responses to waterlogging in cassava. Min Cao, et al. PLoS One. 2022;17(1):e0261086. PMC8782352, F6
Pathway figure: Analysis of DEGs involved in the galactose metabolic pathway in the leaves and roots
